YUR1 (SGD:S000003675)
GO-CAM causal activity model. Organism: Saccharomyces cerevisiae S288C.

Annotated activities:
- YUR1 has mannosyltransferase activity [PMID 8631921]
- YUR1 acts in cell wall mannoprotein biosynthetic process [PMID 8631921]
- YUR1 acts in protein N-linked glycosylation [PMID 8631921]
Other statements:
- YUR1 (located in Golgi apparatus) [PMID 8631921]
- YUR1 (located in endoplasmic reticulum) [PMID 26928762]